o-Formylbenzoic acid (cpd01956) in ModelSEED biochemistry

formula C8H5O3, charge -1, mass 149.0; SMILES O=Cc1ccccc1C(=O)[O-]; InChIKey DYNFCHNNOHNJFG-UHFFFAOYSA-M

Synonyms: 2-Carboxybenzaldehyde; 2-Formylbenzoate; 2-Formylbenzoic acid; 2-carboxybenzaldehyde; 2-carboxylatobenzaldehyde; 2-formylbenzoate; 2-formylbenzoate anion; 2-formylbenzoate(1-)

KEGG C03057; MetaCyc CPD-1131; ChEBI 58203

Formed in:
- H2O + trans-2'-Carboxybenzalpyruvate <=> Pyruvate + o-Formylbenzoic acid (rxn02481, EC 4.1.2.34)
- H2O + cis-2'-Carboxybenzalpyruvate <=> Pyruvate + o-Formylbenzoic acid (rxn07527, EC 4.1.2.34)
- NADP + 2-Hydroxymethylbenzoic acid <=> NADPH + H+ + o-Formylbenzoic acid (rxn47654)
Consumed in:
- H2O + NAD + o-Formylbenzoic acid => NADH + 2 H+ + Phthalate (rxn03915, EC 1.2.1.78)